Glycoprotein hormones alpha chain (CGA, UniProt P01215)

Organism: Homo sapiens

Regulation
Cyclic AMP-dependent transcription factor ATF-4 activates (+) Glycoprotein hormones alpha chain
Transcription factor AP-1 activates (+) Glycoprotein hormones alpha chain
Early growth response protein 1 activates (+) Glycoprotein hormones alpha chain
ETS domain-containing protein Elk-1 activates (+) Glycoprotein hormones alpha chain
[Cyclic AMP-dependent transcription factor ATF-4:Phosphate] activates (+) Glycoprotein hormones alpha chain
[Phosphate:Early growth response protein 1:ELK1] activates (+) Glycoprotein hormones alpha chain
[Phosphate:Transcription factor AP-1] activates (+) Glycoprotein hormones alpha chain